FBXO42-mediated degradation of PPP2C via CUL1 (Human)
GO-CAM causal activity model. Organism: Homo sapiens.
Gene products: CCDC6, CUL1, FBXO42, PPP2CA, RBX1

Activities:
1. ubiquitin ligase complex scaffold activity, enabled by CUL1 [direct assay: PMID 10644755]
   input: FBXO42 [PMID 19509332]
   occurs in: nucleus [PMID 15145941]
   part of: SCF-dependent proteasomal ubiquitin-dependent protein catabolic process [PMID 22017876]
   directly positively regulates (+) step 3 (FBXO42 ubiquitin-like ligase-substrate adaptor activity) [direct assay: PMID 10644755]

2. protein complex scaffold activity, enabled by CCDC6 [direct assay: PMID 41986709]
   input: FBXO42 [PMID 41986709]; PPP2CA [PMID 41986709]
   part of: positive regulation of SCF-dependent proteasomal ubiquitin-dependent catabolic process [PMID 41986709]
   provides input for step 3 (FBXO42 ubiquitin-like ligase-substrate adaptor activity) [direct assay: PMID 41986709]

3. ubiquitin-like ligase-substrate adaptor activity, enabled by FBXO42 [direct assay: PMID 36129980]
   input: PPP2CA [PMID 41986709]
   occurs in: nucleus [PMID 39134694]
   part of: SCF-dependent proteasomal ubiquitin-dependent protein catabolic process [PMID 36129980]
   provides input for step 4 (RBX1 ubiquitin protein ligase activity) [direct assay: PMID 36129980]

4. ubiquitin protein ligase activity, enabled by RBX1 [direct assay: PMID 11027288]
   input: PPP2CA [PMID 41986709]
   occurs in: nucleus [PMID 11027288]
   part of: SCF-dependent proteasomal ubiquitin-dependent protein catabolic process [PMID 10230407]
   directly negatively regulates (-) step 5 (PPP2CA protein serine/threonine phosphatase activity) [direct assay: PMID 11027288]

5. protein serine/threonine phosphatase activity, enabled by PPP2CA [direct assay: PMID 29063833]
   occurs in: chromatin [PMID 33243860]
   part of: regulation of transcription elongation by RNA polymerase II [PMID 38570683]